Regulon: HAC1 regulon
Organism: Candida albicans SC5314
Source: YEASTRACT+
Targets: 79 genes: 0 with DNA binding evidence, 79 with expression evidence, 0 with both
Sign: positive means that the factor raises the gene's expression
Systematic name: C1_06130C_A
Product: transcription factor

RT-PCR - wt vs TF mutant (indirect evidence; PMID 18602013). Strain SC5314. Condition: Tunicamycin. Genes positively regulated (7):
ALS2, ALS5, YSY6, ERO1, GPI1, PMT4, SEC61

RT-PCR - wt vs TF mutant (indirect evidence; PMID 18602013). Strain SC5314. Condition: DTT. Genes positively regulated (7):
ALS2, ALS5, YSY6, ERO1, GPI1, PMT4, SEC61

Microarray analysis - wt vs TF mutant (indirect evidence; PMID 18602013). Strain SC5314. Condition: YPD + 4 µg/ml Tunicamycin at 30oC. Genes positively regulated (76):
ALS2, ALS3, ALS4, ALS5, ARE2, ASR1, ATO2, AVT4, AVT7, C1_00310W_A, C1_01400C_A, NEO1, C1_13790C_A, YSY6, C3_06560W_A, C4_00070C_A, GPI14, C4_02460W_A, C4_04230W_A, C4_06770W_A, C5_00040C_A, C6_01870C_A, C7_01940C_A, CDR11, CDR4,
CR_00090C_A, CR_00990W_A, CR_05800C_A, CR_06140W_A, CR_10800C_A, CWH8, DPM2, EAP1, EMP24, ERG3, FCR1, FCY21, FLO8, GAP4, GCN1, GEF2, GLT1, HAC1, HOL4, HYR3, HYR4, INO1, ITR1, KSP1, MCD4,
MLT1, NHX1, PGA18, PHO89, PHR3, PMR1, PMT1, PMT2, PMT4, PMT6, PRB1, RBR3, RHB1, SAP98, SEC12, SEC24, SEC61, SMT3, SPF1, SRR1, STT3, TRK1, TVP18, VPH1, VPS13,
VRG4

Microarray analysis - wt vs TF mutant (indirect evidence; PMID 18602013). Strain SC5314. Condition: YPD + 5 mM DTT at 30oC. Genes positively regulated (77):
ALS2, ALS3, ALS4, ALS5, ARE2, ASR1, ATO2, AVT4, AVT7, C1_00310W_A, C1_01400C_A, NEO1, C1_13790C_A, YSY6, C3_06560W_A, C4_00070C_A, GPI14, C4_02460W_A, C4_04230W_A, C4_06770W_A, C5_00040C_A, C6_01870C_A, C7_01940C_A, CDR11, CDR4,
CR_00090C_A, CR_00990W_A, CR_05800C_A, CR_06140W_A, CR_10800C_A, CWH8, DPM2, EAP1, EMP24, ERG3, FCR1, FCY21, FLO8, GAP4, GCN1, GEF2, GLT1, HAC1, HOL4, HYR3, HYR4, INO1, ITR1, KSP1, MCD4,
MLT1, NHX1, PGA18, PHO89, PHR3, PMR1, PMT1, PMT2, PMT4, PMT6, PRB1, RBR3, RHB1, ROT1, SAP98, SEC12, SEC24, SEC61, SMT3, SPF1, SRR1, STT3, TRK1, TVP18, VPH1,
VPS13, VRG4
